Organism: Escherichia coli K-12
Assembly: Heteropentamer

Components:
- gsiA (Glutathione import ATP-binding protein GsiA, UniProt P75796), 2 copies
- gsiB (Glutathione-binding protein GsiB, UniProt P75797), 1 copy
- gsiC (Glutathione transport system permease protein GsiC, UniProt P75798), 1 copy
- gsiD (Glutathione transport system permease protein GsiD, UniProt P75799), 1 copy

Ligands: Glutathione (CHEBI:16856)
EC: 7.4.2.10
Rhea reactions: RHEA:29791
Evidence: biological system reconstruction evidence based on inference from background scientific knowledge used in manual assertion (ECO:0005547)
References: PMID 18634750, PMID 16109926

Complex: Glutathione ABC transporter complex
Complex Portal accession: CPX-4325
Also called: GsiABCD complex; YliABCD complex

High-affinity glutathione transporter. Member of the ATP-binding cassette (ABC) transporter family, prokaryote-type (PK-type) subfamily. Glutathione is required for reducing oxygen species and peroxides and acts against xenobiotics and drugs by the formation and excretion of glutathione S conjugates.

Properties: ATP-binding cassette (ABC) transporters are integral membrane proteins that actively transport molecules across the lipid membrane against a concentration gradient, using the energy derived from the hydrolysis of ATP. ABC transporters are composed of two transmembrane domains (TMDs) which are the integral membrane proteins and two nucleotide binding domain (NBDs) proteins associated with the TMDs on one side of the membrane. The TMDs form the transport channel and consist of several membrane-spanning alpha-helices. The NBDs bind and hydrolyse ATP. ATP binding induces conformational changes in the NBDs, forcing them into closer contact and forming the characteristic nucleotide sandwich dimer. This then causes a conformational change in the TMDs which results in the opening of the transport channel. The PK-type ABC transporters are importers that require additional periplasmic binding proteins to recruit substrates from the extracellular space and deliver them to the core transporter. Typically each component in PK-type ABC transporters is a separate protein, arising from an individual gene in an operon coding for the complete transporter.

Gene Ontology: membrane (GO:0016020); ATPase activity (GO:0016887); ATP binding (GO:0005524); glutathione binding (GO:0043295); glutathione transmembrane transporter activity (GO:0034634); ATP-binding cassette (ABC) transporter complex, substrate-binding subunit-containing (GO:0055052)